KCNE2 (Homo sapiens): relations recorded in PathBank
Pathway Commons derived these pairs by rule from the database's reactions. Any PMIDs belong to those reactions, and may not test the pair.

KCNE2 catalyses a step that follows the step catalysed by SLC12A1 [PMID 7629105, 8640224, 9023774, 9230439, 9452476, 9831708 and 53 more].
KCNE2 catalyses a step that precedes the step catalysed by SLC12A1 [PMID 7629105, 8640224, 9023774, 9230439, 9355073, 9452476 and 55 more].